Ortholog: N(6)-adenine-specific DNA methyltransferase
KEGG ortholog K24174
Symbol: METTL4
EC: 2.1.1.72

Functional classification
  KEGG Orthology (KO) > Brite Hierarchies > Protein families: genetic information processing > Messenger RNA biogenesis
  Enzymes > 2. Transferases > 2.1  Transferring one-carbon groups > 2.1.1  Methyltransferases > 2.1.1.72  site-specific DNA-methyltransferase (adenine-specific)
  Messenger RNA biogenesis > Eukaryotic type > mRNA processing factors > 3' end processing > N6-methyltransferase complex

Genes in model organisms
  Homo sapiens (human): METTL4
  Mus musculus (house mouse): Mettl4
  Drosophila melanogaster (fruit fly): Mettl4
  Caenorhabditis elegans (nematode): damt-1
  Rattus norvegicus (rat): Mettl4
  Danio rerio (zebrafish): mettl4

Cross-references
  GO: 0009007

References
  Kweon SM et al. An Adversarial DNA N(6)-Methyladenine-Sensor Network Preserves Polycomb Silencing. Mol Cell 74:1138-1147.e6 (2019) doi:10.1016/j.molcel.2019.03.018
